# 50S large ribosomal subunit
Organism: Escherichia coli K-12
Complex Portal accession: CPX-3807
Also called: 50S subunit
Assembly: Hetero39-mer

Component of the ribosome, the site of protein biosynthesis resulting from translation of messenger RNA (mRNA). A ribosome is made two subunits - a smaller 30S subunit (CPX-3802) which binds to a larger subunit and the mRNA pattern, and a larger 50S subunit which binds to the tRNA, the amino acids, and the smaller subunit. When a ribosome finishes reading an mRNA molecule, these two subunits split apart. The 30S subunit is responsible for the catalytic activity of the ribosome, the peptidyltransferase activity required to catalyze peptide bond formation.

Properties: rplL forms dimers with an elongated shape. Two dimers associate with a copy of rplJ to form part of the L8 ribosomal stalk. The ribosomal stalk helps the ribosome interact with GTP-bound translation factors.

Gene Ontology: cytosolic large ribosomal subunit (GO:0022625); cytoplasm (GO:0005737); peptidyltransferase activity (GO:0000048); translation regulator activity (GO:0045182); cytoplasmic translation (GO:0002181); tRNA binding (GO:0000049)

Components:
1. rplO (Large ribosomal subunit protein uL15, UniProt P02413), 1 copy
2. rplJ (Large ribosomal subunit protein uL10, UniProt P0A7J3), 1 copy
3. rplK (Large ribosomal subunit protein uL11, UniProt P0A7J7), 1 copy
4. rplL (Large ribosomal subunit protein bL12, UniProt P0A7K2), 4 copies
5. rplS (Large ribosomal subunit protein bL19, UniProt P0A7K6), 1 copy
6. rplA (Large ribosomal subunit protein uL1, UniProt P0A7L0), 1 copy
7. rplT (Large ribosomal subunit protein bL20, UniProt P0A7L3), 1 copy
8. rpmA (Large ribosomal subunit protein bL27, UniProt P0A7L8), 1 copy
9. rpmB (Large ribosomal subunit protein bL28, UniProt P0A7M2), 1 copy
10. rpmC (Large ribosomal subunit protein uL29, UniProt P0A7M6), 1 copy
11. rpmE (Large ribosomal subunit protein bL31, UniProt P0A7M9), 1 copy
12. ykgM (Large ribosomal subunit protein bL31B, UniProt P0A7N1), 1 copy
13. rpmF (Large ribosomal subunit protein bL32, UniProt P0A7N4), 1 copy
14. rpmG (Large ribosomal subunit protein bL33, UniProt P0A7N9), 1 copy
15. rpmH (Large ribosomal subunit protein bL34, UniProt P0A7P5), 1 copy
16. rpmI (Large ribosomal subunit protein bL35, UniProt P0A7Q1), 1 copy
17. rpmJ1 (Large ribosomal subunit protein bL36A, UniProt P0A7Q6), 1 copy
18. rplI (Large ribosomal subunit protein bL9, UniProt P0A7R1), 1 copy
19. rplM (Large ribosomal subunit protein uL13, UniProt P0AA10), 1 copy
20. rplN (Large ribosomal subunit protein uL14, UniProt P0ADY3), 1 copy
21. rplP (Large ribosomal subunit protein uL16, UniProt P0ADY7), 1 copy
22. rplW (Large ribosomal subunit protein uL23, UniProt P0ADZ0), 1 copy
23. rplQ (Large ribosomal subunit protein bL17, UniProt P0AG44), 1 copy
24. rplU (Large ribosomal subunit protein bL21, UniProt P0AG48), 1 copy
25. rpmD (Large ribosomal subunit protein uL30, UniProt P0AG51), 1 copy
26. rplF (Large ribosomal subunit protein uL6, UniProt P0AG55), 1 copy
27. rplR (Large ribosomal subunit protein uL18, UniProt P0C018), 1 copy
28. rplB (Large ribosomal subunit protein uL2, UniProt P60422), 1 copy
29. rplC (Large ribosomal subunit protein uL3, UniProt P60438), 1 copy
30. rplX (Large ribosomal subunit protein uL24, UniProt P60624), 1 copy
31. rplD (Large ribosomal subunit protein uL4, UniProt P60723), 1 copy
32. rplV (Large ribosomal subunit protein uL22, UniProt P61175), 1 copy
33. rplE (Large ribosomal subunit protein uL5, UniProt P62399), 1 copy
34. rplY (Large ribosomal subunit protein bL25, UniProt P68919), 1 copy
35. RNA URS000002D309_83333, 1 copy
36. RNA URS00005B2216_83333, 1 copy

PDB structures: 3bbx
Evidence: biological system reconstruction evidence based on inference from background scientific knowledge used in manual assertion (ECO:0005547)
References: PMID 10756104